Organism: Deinococcus radiodurans (strain ATCC 13939 / DSM 20539 / JCM 16871 / CCUG 27074 / LMG 4051 / NBRC 15346 / NCIMB 9279 / VKM B-1422 / R1)

Sub-pathway: sn-glycerol 3-phosphate from glycerol
Step 1 of 1: Glycerol kinase, gene glpK (DR_1928), UniProt Q9RT38, EC 2.7.1.30
  glycerol + ATP = sn-glycerol 3-phosphate + ADP + H(+) [RHEA:21644]
  Regulation: Inhibited by fructose 1,6-bisphosphate (FBP).
  Evidence for the pathway: by sequence model

Pathway: glycerol degradation via glycerol kinase pathway (polyol metabolism) in Deinococcus radiodurans (strain ATCC 13939 / DSM 20539 / JCM 16871 / CCUG 27074 / LMG 4051 / NBRC 15346 / NCIMB 9279 / VKM B-1422 / R1).
